p53-SP1 complex

Organism: Homo sapiens

Subunits
Transcription factor Sp1 (SP1, UniProt P08047). Transcription factor that can activate or repress transcription in response to physiological and pathological stimuli. Binds with high affinity to GC-rich motifs and regulates the expression of a large number of genes involved in a variety of processes such as cell growth, apoptosis, differentiation and immune responses. Highly regulated by post-translational modifications (phosphorylations, sumoylation, proteolytic cleavage, glycosylation and acetylation). Binds also the PDGFR- alpha G-box promoter. May have a role in modulating the cellular response to DNA damage. Implicated in chromatin remodeling. Plays a role in the recruitment of SMARCA4/BRG1 on the c-FOS promoter. Plays an essential role in the regulation of FE65 gene expression
Cellular tumor antigen p53 (TP53, UniProt P04637). Acts as a tumor suppressor in many tumor types; induces growth arrest or apoptosis depending on the physiological circumstances and cell type. Involved in cell cycle regulation as a trans-activator that acts to negatively regulate cell division by controlling a set of genes required for this process. One of the activated genes is an inhibitor of cyclin-dependent kinases. Apoptosis induction seems to be mediated either by stimulation of BAX and FAS antigen expression, or by repression of Bcl-2 expression. In cooperation with mitochondrial PPIF is involved in activating oxidative stress-induced necrosis; the function is largely independent of transcription. Induces the transcription of long intergenic non-coding RNA p21 (lincRNA-p21) and lincRNA-Mkln1. LincRNA-p21 participates in TP53-dependent transcriptional repression leading to apoptosis and seem to have to effect on cell-cycle regulation. Implicated in Notch signaling cross-over. Prevents CDK7 kinase activity when associated to CAK complex in response to DNA damage, thus stopping cell cycle progression. Isoform 2 enhances the transactivation activity of isoform 1 from some but not all TP53-inducible promoters. Isoform 4 suppresses transactivation activity and impairs growth suppression mediated by isoform 1. Isoform 7 inhibits isoform 1-mediated apoptosis. Regulates the circadian clock by repressing CLOCK-ARNTL/BMAL1-mediated transcriptional activation of PER2 (PubMed:24051492).